A KEGG ortholog group

This ortholog is L-sorbose 1-dehydrogenase.
KEGG ortholog K29069
Symbol: sdh
EC: 1.1.99.32
